fusaridione A (cpd32083) in ModelSEED biochemistry

formula C27H31NO4, charge 0, mass 433.546; SMILES C/C=C(C)/C=C(C)/C=C/C=C(C)/C=C/C(=O)[C@@]1(C)C(=O)N[C@@H](Cc2ccc(O)cc2)C1=O; InChIKey VXYKTSLHEMJALI-ABULEIRLSA-N

MetaCyc CPD-17995

Formed in:
- ATP + L-Tyrosine + CPD-17997 <=> PPi + AMP + ACP + fusaridione A (rxn42865)
Consumed in:
- H2O + fusaridione A <=> H+ + (2S)-3-(4-hydroxyphenyl)-2-[(4E,6E,8E,10E,12E)-2,6,10,12-tetramethyl-3-oxotetradeca-4,6,8,10,12-pentaenamido]propanoate (rxn42843)